Pathway figure: Transcriptomic Profile of New Gene Markers Encoding Proteins Responsible for Structure of Porcine Ovarian Granulosa Cells
Paper: Transcriptomic Profile of New Gene Markers Encoding Proteins Responsible for Structure of Porcine Ovarian Granulosa Cells. Jakub Kulus, et al. Biology (Basel). 2021 Nov;10(11):1214. PMC8615192, AF1
Candidate Homo sapiens genes, from OCR of the figure and alias matching: THBS1, FST, THSD4, NODAL, HJV, BAMBI, RHOA, SMAD6, SMAD7, DAXX, SMAD2, SMAD3, RBX1, CUL1, SKP1, SMAD4, E2F4
Candidate Mus musculus genes, from OCR of the figure and alias matching: Thbs1, Fst, Thsd4, Nodal, Hjv, Bambi, tp, ras, Rhoa, Smad6, Smad7, Smurf2, Daxx, Smad2, Smad3, Rbx1, Cul1, Skp1, Smad4, E2f4

Caption: TGF-β signaling pathway, KEGG pathway. KEGG, Kyoto Encyclopedia of Genes and Genomes. Copyright permission obtained.
